Organism: Homo sapiens
Source: HGNC, functional category of intercellular communication
Parent category: ion channel

Members (10):
- KCNMA1, KCNMB1, KCNMB2, KCNMB3, KCNMB4, KCNN1, KCNN2, KCNN3, KCNN4, KCNU1

Category: calcium activated potassium